iSB619: Glycerolipid Metabolism
Organism: Staphylococcus aureus subsp. aureus N315
10 reactions and 9 genes.

- Sn-Glycero-3-phosphocholine + H2O -> Choline + Glycerol 3-phosphate + H+ in the cytosol. Glycerophosphodiester phosphodiesterase (Glycerophosphocholine) (EC 3.1.4.46, 3.1.4.2), encoded by SA_RS00325 or SA_RS04665 or SA_RS08690 or SA_RS05490 or SA_RS01285. Rhea 16061, 16063; KEGG R01030; MetaNetX MNXR100410.
- Glycerol 3-phosphate + Menaquinone 8 -> Dihydroxyacetone phosphate + Menaquinol 8 in the cytosol. Glycerol-3-phosphate dehydrogenase (menaquinone-8), encoded by SA_RS06450. Rhea 29223, 29226; MetaNetX MNXR99881.
- Dihydroxyacetone phosphate + H2O -> Dihydroxyacetone + Phosphate in the cytosol. Alkaline phosphatase (EC 3.1.3.2, 3.1.3.1), encoded by SA_RS13880. Rhea 51731, 51728; KEGG R01010; MetaNetX MNXR95764.
- 2-Demethylmenaquinone 8 + Glycerol 3-phosphate -> 2-Demethylmenaquinol 8 + Dihydroxyacetone phosphate in the cytosol. Glycerol-3-phosphate dehydrogenase (demethylmenaquinone-8) (EC 1.1.99.5), encoded by SA_RS06450. MetaNetX MNXR99882.
- CTP + Glycerol 3-phosphate + H+ -> CDPglycerol + Diphosphate in the cytosol. Glycerol-3-phosphate cytidylyltransferase (EC 2.7.7.39), encoded by SA_RS03430. Rhea 13361, 13364; KEGG R00856; MetaNetX MNXR99872.
- Sn-Glycero-3-phosphoethanolamine + H2O -> Ethanolamine + Glycerol 3-phosphate + H+ in the cytosol. Glycerophosphodiester phosphodiesterase (Glycerophosphoethanolamine) (EC 3.1.4.46, 3.1.4.2), encoded by SA_RS00325 or SA_RS04665 or SA_RS08690 or SA_RS05490 or SA_RS01285. Rhea 29320, 29322; KEGG R01470; MetaNetX MNXR100411.
- Glycerophosphoserine + H2O -> Glycerol 3-phosphate + H+ + L-Serine in the cytosol. Glycerophosphodiester phosphodiesterase (Glycerophosphoserine) (EC 3.1.4.46), encoded by SA_RS00325 or SA_RS04665 or SA_RS08690 or SA_RS05490 or SA_RS01285. Rhea 29877, 29875; MetaNetX MNXR100412.
- Glycerophosphoglycerol + H2O -> Glycerol 3-phosphate + Glycerol + H+ in the cytosol. Glycerophosphodiester phosphodiesterase (Glycerophosphoglycerol) (EC 3.1.4.46), encoded by SA_RS00325 or SA_RS04665 or SA_RS08690 or SA_RS05490 or SA_RS01285. MetaNetX MNXR100413.
- ATP + Glycerol -> ADP + Glycerol 3-phosphate + H+ in the cytosol. Glycerol kinase (EC 2.7.1.30), encoded by glpK [SA_RS06445]. Rhea 21644, 21645; KEGG R00847; MetaNetX MNXR100348.
- Sn-Glycero-3-phospho-1-inositol + H2O -> Glycerol 3-phosphate + H+ + Myo-Inositol in the cytosol. Glycerophosphodiester phosphodiesterase (Glycerophosphoinositol) (EC 3.1.4.44), encoded by SA_RS00325 or SA_RS04665 or SA_RS08690 or SA_RS05490 or SA_RS01285. Rhea 16502, 16501; KEGG R01193; MetaNetX MNXR100414.